botryococcenes and methylated squalene biosynthesis

Source: MetaCyc pathway diagram

Identifier: PWY-6105

Processes:
1. 2 (2E,6E)-farnesyl diphosphate => diphosphate + presqualene diphosphate
   catalysed by: squalene synthase; squalene synthetase; Squalene synthase-like 1; SQS1 [endoplasmic reticulum]; SQS2 [endoplasmic reticulum]; HpnD; SQS [endoplasmic reticulum] (inhibited by zaragozic acid C [endoplasmic reticulum])
2. H+ + NADPH + presqualene diphosphate => diphosphate + C30 botryococcene + NADP+
   catalysed by: squalene synthase-like 3
3. C30 botryococcene + SAM => H+ + showacene + SAH
   catalysed by: triterpene methyltransferase
4. SAM + showacene => SAH + 3,20-dimethyl-1,2,21,22-tetradehydro-2,3,20,21-tetrahydrobotryococcene + H+
   catalysed by: triterpene methyltransferase
5. 3,20-dimethyl-1,2,21,22-tetradehydro-2,3,20,21-tetrahydrobotryococcene + SAM => C33 botryococcene + H+ + SAH
6. C33 botryococcene + SAM => SAH + a C34 botryococcenes + H+
7. presqualene diphosphate + NADPH + H+ => NADP+ + diphosphate + squalene
   catalysed by: squalene synthase; squalene synthase-like 2
8. squalene + SAM => SAH + 3-methyl-1,2-didehydro-2,3-dihydrosqualene + H+
   catalysed by: triterpene methyltransferase 1; triterpene methyltransferase 2
9. 3-methyl-1,2-didehydro-2,3-dihydrosqualene + SAM => H+ + SAH + 3,22-dimethyl-1,2,23,24-tetradehydro-2,3,22,23-tetrahydrosqualene
   catalysed by: triterpene methyltransferase 2; triterpene methyltransferase 1
